Reaction: hexadecanoate (MNXM108) + Mag hs 16 0 (MNXM146410) = Diacylglycerol (homo sapiens, C16:0, C16:0) (MNXM145894) + H2O (WATER)
Not balanced or not checked.

The same reaction in each source database:
- BiGG: H+ + Hexadecanoate (n-C16:0) + Mag hs 16 0[c] = H2O H2O + Diacylglycerol (homo sapiens, C16:0, C16:0)

Names: LPS2 16 0 16 0

Source identifiers: BiGG LPS2_16_0_16_0
MetaNetX MNXR101204
